MNXR199883: reaction in the MetaNetX namespace

Reaction: diisobutyl phthalate (MNXM50877) + H2O (WATER) = isobutanol (MNXM5188) + monoisobutyl phthalate (MNXM62465)
Mass and charge balanced.
Compounds:
- diisobutyl phthalate (MNXM50877; chebi:79053), C16H22O4, charge 0, SMILES CC(C)COC(=O)C1=C(C(=O)OCC(C)C)C=CC=C1
- H2O (WATER; mnx:WATER), H2O, charge 0, SMILES [H]O[H]
- isobutanol (MNXM5188; chebi:46645), C4H10O, charge 0, SMILES CC(C)CO
- monoisobutyl phthalate (MNXM62465; chebi:90038), C12H14O4, charge 0, SMILES CC(C)COC(=O)C1=CC=CC=C1C(=O)O
EC numbers: 3.1.1

The same reaction in each source database:
- MetaCyc RXN-23211: diisobutyl phthalate + H2O => monoisobutyl phthalate + isobutanol + H+
